# API5
Organism: Homo sapiens
Identifier: Q9BZZ5
Protein name: Apoptosis inhibitor 5

Regulation collected from pathway and interaction resources:
1. hsa-miR-224* targets the mRNA of API5 [miRDeathDB, ncRDeathDB; PMID 22328513, 18319255, 22326282, 23199328]
2. hsa-miR-224-5p targets the mRNA of API5 [miRDeathDB, miRTarBase, miRecords, ncRDeathDB; PMID 22328513, 18319255, 22326282, 23199328]
3. hsa-miR-1-3p targets the mRNA of API5 [miRTarBase; PMID 25433291]
4. hsa-miR-143 targets the mRNA of API5 [ncRDeathDB; PMID 25477374]
5. hsa-miR-143* targets the mRNA of API5 [ncRDeathDB; PMID 25477374]
6. hsa-miR-145 targets the mRNA of API5 [ncRDeathDB; PMID 25477374]
7. hsa-miR-145-3p targets the mRNA of API5 [ncRDeathDB; PMID 25477374]
8. hsa-miR-483-3p targets the mRNA of API5 [miRTarBase, ncRDeathDB; PMID 24067364]
9. Binding partners, no direction known: FGF2 [HINT, HPRD; PMID 11075807, 32383752]

Intercellular roles and location: intracellular